Organism: Pseudomonas aeruginosa PAO1
Source: PAMDB

## Reactions of these enzymes among the pathway's metabolites
1. dADP + Adenosine triphosphate => Adenosine diphosphate + dATP + ADP; enzyme: Nucleoside diphosphate kinase (ndk)
2. GDP + ATP => GTP + ADP; enzyme: Nucleoside diphosphate kinase (ndk)

## Proteins
Adenylosuccinate synthetase (purA, PA4938); probable lyase (PA3517); probable lyase (PA3516); Adenylosuccinate lyase (purB, PA2629); Adenylate kinase (adk, PA3686); ATP synthase protein I (atpI, PA5561); ATP synthase subunit a (atpB, PA5560); ATP synthase subunit c (atpE, PA5559); ATP synthase subunit b (atpF, PA5558); ATP synthase subunit delta (atpH, PA5557); ATP synthase subunit alpha (atpA, PA5556); ATP synthase gamma chain (atpG, PA5555); ATP synthase subunit beta (atpD, PA5554); ATP synthase epsilon chain (atpC, PA5553); Flagellum-specific ATP synthase (fliI, PA1104); Ribonucleoside-diphosphate reductase 1 subunit alpha (nrdA, PA1156); Ribonucleoside-diphosphate reductase 1 subunit beta (nrdB, PA1155); Nucleoside diphosphate kinase (ndk, PA3807); Anaerobic ribonucleoside-triphosphate reductase (nrdD, PA1920)

## Metabolites
dATP; dADP; H2O; ATP; ADP; fumarate; AMP; GTP; IMP; L-aspartate; H+; adenylo-succinate; phosphate; GDP

Pathway: superpathway of adenosine nucleotides de novo biosynthesis II (PWY-6126)